ADCYAP1R1 (adenylate cyclase activating polypeptide 1 (pituitary) receptor type I)
Signalling relations curated in SPIKE. Organism: Homo sapiens.

- Member of: SECRETIN receptors (family)
- Interacts with: CALM3 [PMID 15670850]